Organism: Mycobacterium tuberculosis H37Rv
Source: Abasy Atlas

Targets (3):
- kstR, HTH-type transcriptional regulator KstR: weak evidence
- ppiB, peptidyl-prolyl cis-trans isomerase B: weak evidence
- Rv0347, membrane protein: weak evidence

Regulon: Rv0348 regulon
Regulator gene: transcriptional regulator
